Organism: Escherichia coli O1:K1 / APEC

Sub-pathway: phosphatidylglycerol from CDP-diacylglycerol
Step 1 of 2: CDP-diacylglycerol--glycerol-3-phosphate 3-phosphatidyltransferase, gene pgsA (Ecok1_17600), UniProt A1AC64, EC 2.7.8.5
  a CDP-1,2-diacyl-sn-glycerol + sn-glycerol 3-phosphate = a 1,2-diacyl-sn-glycero-3-phospho-(1'-sn-glycero-3'-phosphate) + CMP + H(+) [RHEA:12593]
  Location: Cell inner membrane; Multi-pass membrane protein
  Function: Catalyzes the conversion of cytidine diphosphate diacylglycerol (CDP-DG) and glycerol 3-phosphate into phosphatidylglycerol. Essential for the synthesis of anionic phospholipids, thereby playing a role in balancing the ratio of zwitterionic and anionic phospholipids, which is thought to be important for normal membrane function.
  Evidence for the pathway: by sequence model

Pathway: phosphatidylglycerol biosynthesis (phospholipid metabolism) in Escherichia coli O1:K1 / APEC.
